ACOX1 (Homo sapiens): relations recorded in KEGG
Pathway Commons derived these pairs by rule from the database's reactions. Any PMIDs belong to those reactions, and may not test the pair.

ACOX1 catalyses a step that follows the step catalysed by GPD2; HMOX1; HMOX2; L2HGDH.
ACOX1 catalyses a step that precedes the step catalysed by GPD2 [PMID 1047780, 8549872, 8973539, 10407780, 11135616, 11356167 and 1 more].